SEL1L (sel-1 suppressor of lin-12-like (C. elegans))
Signalling relations curated in SPIKE. Organism: Homo sapiens.

- Interacts with: TNFRSF1A (Y2H) [PMID 14743216, 17145710]